PAX3: innate immunity interactions
Curated in InnateDB. Organism: Homo sapiens.

AR physically interacts with PAX3 (physical interaction; PAX3 as Transcription factor). coimmunoprecipitation, epithelial cell, prostate cancer cell line, PMID 17011549
PAX3 interacts with WNT1 (physical association). chromatin immunoprecipitation assay, macrophage, peripheral blood mononuclear cell, PMID 25721714